Ligand: APG-1252-M1
Type: synthetic organic

Targets:
1. BCL2 apoptosis regulator [BCL2] (antagonist; pKi 9.4; human)
2. Bcl-2-like 1 [BCL2L1] (antagonist; pKi 9.9; human)